Phenothiazine (INN)
KEGG drug D02601
Also called: Thiodiphenylamin; Nemazine [veterinary] (TN)

[Properties]
Formula: C12H9NS
Exact mass: 199.0456
Mol weight: 199.27

[Efficacy]
Antiseptic, Disinfectant

[Comment]
veterinary medicine

[Cross-references]
CAS: 92-84-2
PubChem: 17396771
LigandBox: D02601
NIKKAJI: J3.932B
